Pathway figure: Overview scheme of the novel C3b-purification-method
Paper: A novel and rapid method to purify the human complement opsonin C3b from human plasma. Jannik Sichau, et al. Front Immunol. 2025;16(NA). PMC12417186, F1

Caption: Overview scheme of the novel C3b-purification-method. (A) Serum with EDTA or plasma-EDTA from one donor is collected and (B) incubated with anti-FI polyclonal antibodies coupled to CNBr-activated Sepharose beads for FI-depletion. (C) The cysteines of all proteins in the FI-depleted serum/plasma are blocked by iodoacetamide, and the buffer is then exchanged by dialysis for PBS supplemented with 5 mM EDTA. (D) 10 mM MgEGTA and activated thiol-sepharose beads (ATS) are added to activate the alternative pathway of the serum/plasma and directly capture C3b. The C3b is eluted using 1 mM cysteine in PBS in several elution-cycles. The eluted protein is diluted with 20 mM phosphate buffer at pH 7.4 for (E) further purification by anion-exchange chromatography (AEX). The final polishing step and buffer exchange is performed by size-exclusion chromatography (SEC)
